# S100A1
Organism: Homo sapiens

Complexes listed under this subunit:
- S100A1 x2 [PDB; PDB:2lls, PDB:2llt, PDB:2llu, PDB:5k89, PDB:2m3w, PDB:2lhl, PDB:2lp2, PDB:2lux]